Fur regulon
Thermotoga neapolitana DSM 4359, RegPrecise 3

Biological process: Iron homeostasis
Effector: Iron ion, (Fe2+)
Regulator family: FUR
Regulator locus tag: CTN_0966
Regulog: Fur - Thermotogales
Regulator type: Transcription factor
Regulation mode: repressor
Size: 6 genes in 2 operons
Method: comparative genomics reconstruction; positions are relative to the first gene's start codon

Regulated operons:
Operon bcp
  Site: ATTGAGAATTAGTTTCAAC at -1 (score 6)
  bcp (CTN_0311): bacterioferritin comigratory protein
Operon feoA-feoB-TM0052-TM0053-TM0054
  Site: GTTGAGAATGATTCTCAAA at -33 (score 6.4)
  feoA (CTN_0644): ferrous iron transport protein A
  feoB (CTN_0643): ferrous iron transport protein B
  TM0052 (CTN_0642): hypothetical protein
  TM0053 (CTN_0641): alpha/beta hydrolase fold protein
  TM0054 (CTN_0640): hypothetical protein
